MNXR135786: enoyl-[acyl-carrier-protein] reductase (NADPH) (n-C18:0)

Reaction: Octadecanoyl-ACP (MNXM162484) + NADP(+) (MNXM5) = trans-octadec-2-enoyl-[acyl-carrier protein] (MNXM728720) + NADPH (MNXM738702)
Not balanced or not checked.
Compounds:
- Octadecanoyl-ACP (MNXM162484; seedM:cpd15268)
- NADP(+) (MNXM5; chebi:58349), C21H25N7O17P3, charge -3, SMILES NC(=O)C1=CC=C[N+]([C@@H]2O[C@H](COP(=O)([O-])OP(=O)([O-])OC[C@H]3O[C@@H](N4C=NC5=C4N=CN=C5N)[C@H](OP(=O)([O-])[O-])[C@@H]3O)[C@@H](O)[C@H]2O)=C1
- trans-octadec-2-enoyl-[acyl-carrier protein] (MNXM728720; seedM:cpd15572)
- NADPH (MNXM738702; chebi:57783), C21H26N7O17P3, charge -4, SMILES NC(=O)C1=CN([C@@H]2O[C@H](COP(=O)([O-])OP(=O)([O-])OC[C@H]3O[C@@H](N4C=NC5=C4N=CN=C5N)[C@H](OP(=O)([O-])[O-])[C@@H]3O)[C@@H](O)[C@H]2O)C=CC1
EC numbers: 1.3.1.10 (enoyl-[acyl-carrier-protein] reductase (NADPH, Si-specific))

The same reaction in each source database:
- ModelSEED rxn08397 (enoyl-[acyl-carrier-protein] reductase (NADPH) (n-C18:0); EAR180y): NADPH + H+ + trans-octadec-2-enoyl-[acyl-carrier protein] = NADP + Octadecanoyl-ACP
